A glycan

Properties
* Mass: 1243.1
* Composition: (Gal)2 (GalNAc)3 (Neu5Ac)1

Name of this glycan: (Gal)2 (GalNAc)3 (Neu5Ac)1
KEGG glycan G05268

Cross-references
* CCSD
* GlyTouCan: G96934JB
* JCGGDB: JCGG-STR011534
